Relations of Homo sapiens CDC20 in Comparative Toxicogenomics Database, through Pathway Commons
Pathway Commons computed the links between genes from records about chemicals. Many just mean that two genes share a chemical or a treatment in the cited papers.

CDC20 has its expression controlled by BMP4 [PMID 34480604]; CYP3A4 [PMID 33884520]; EGF [PMID 34480604]; FGF1 [PMID 34480604]; FGF2 [PMID 34480604]; FGF9 [PMID 34480604]; HGF [PMID 34480604]; INHBA [PMID 34480604]; TP53 [PMID 15016801]; WNT3A [PMID 34480604].
CDC20 has its state changed by ABCC1 [PMID 12018890, 19781537, 23052202]; ABCC10 [PMID 19781537, 19841739]; AQP7 [PMID 11972053, 32406909]; AQP9 [PMID 11972053, 15336539, 16968895, 19100828, 19341753, 19781537 and 3 more]; AS3MT [PMID 28537708, 32406909]; CDC27 [PMID 20054826]; CSF3 [PMID 19781537, 22940758]; CTSL [PMID 23968587, 32406909]; GCLC [PMID 18556457, 20054826]; GSTO1 [PMID 16930657, 32406909]; MAPK14 [PMID 20054826]; PNP [PMID 12928150, 19248796, 32406909]; SLC10A1 [PMID 27129696, 32209977]; SLC2A1 [PMID 17064664, 19781537]; SLC39A8 [PMID 18556457, 20054826]; SLC8A1 [PMID 10329968, 16497171]; SLCO1B1 [PMID 16479312, 32406909]; SP1 [PMID 18556457, 20054826].
CDC20 is affected by 17beta-estradiol [PMID 16474171, 25210133, 27623287, 35429799]; 2,3,7,8-tetrachlorodibenzodioxine [PMID 16891777, 21802500, 33387578]; 2,3-dimethoxynaphthalene-1,4-dione [PMID 19031421]; 2-palmitoylglycerol [PMID 37199045]; 4,4'-sulfonyldiphenol [PMID 27685785]; 4-hydroxynon-2-enal [PMID 12419474, 19191707]; 5-azacytidine [PMID 18720364]; 5-fluorouracil; Archazolid B [PMID 25218289]; Arsenic Trioxide [PMID 19781537, 20862710, 29950208]; Atropine [PMID 17390078]; CGP 52608 [PMID 28238834]; CHIR 99021 [PMID 34480604]; Copper [PMID 30911355]; Dasatinib [PMID 20579391]; FR900359 [PMID 37730182]; GW 4064 [PMID 31437187]; L-ascorbic acid [PMID 34480604]; L-ascorbic acid 2-phosphate [PMID 34480604]; Lactic Acid [PMID 30851411]; N-Nitrosopyrrolidine [PMID 32234424]; N-benzyloxycarbonyl-L-leucyl-L-leucyl-L-leucinal [PMID 20054826]; SB-202190 [PMID 20054826]; XAV939 [PMID 34480604]; Zinc deficiency [PMID 12888634, 16979875, 22171008].
CDC20 is affected by acetylleucyl-leucyl-norleucinal [PMID 20054826]; aflatoxin B1 [PMID 15890375, 19770486, 20106945, 32234424]; all-trans-retinoic acid [PMID 23724009, 33167477]; aristolochic acid A [PMID 33212167]; arotinoid acid [PMID 34480604]; arsenite(3-) [PMID 17373649, 32406909]; azathioprine [PMID 22623647]; azoxystrobin [PMID 33512557]; benzo[a]pyrene [PMID 19770486, 20064835, 21569818, 21632981, 21802500, 22316170 and 1 more]; benzo[a]pyrene diol epoxide I [PMID 19150397, 20382639, 26238291]; beta-naphthoflavone [PMID 32858204]; bicalutamide [PMID 15638997]; bis(2-chloroethyl) sulfide [PMID 25102026]; bisphenol A [PMID 16474171, 26982218, 27979917, 28951153, 29027980, 29275510 and 3 more]; cadmium atom [PMID 21120746]; cadmium dichloride [PMID 20054826]; caffeic acid [PMID 19442820]; caffeine [PMID 35688186]; calcitriol [PMID 21592394]; camptothecin [PMID 30885713]; cannabidiol [PMID 36519830]; chelator [PMID 30911355]; chloropicrin [PMID 28476498]; cisplatin [PMID 27392435, 27594783]; cobalt dichloride [PMID 19320972, 19376846].
CDC20 is affected by copper(II) oxide [PMID 22077320]; copper(II) sulfate [PMID 19549813]; cortisol [PMID 34480604]; curcumin [PMID 22258452]; cyclosporin A [PMID 20106945, 21632981, 22147139]; diallyl trisulfide [PMID 34995734]; diazinon [PMID 22964155]; dibutyl phthalate [PMID 17361019, 21266533, 28973377, 36828243]; dicrotophos [PMID 28302478]; diethylstilbestrol [PMID 15766595, 15890375]; dioxygen [PMID 27103661]; doxorubicin [PMID 29803840, 30031762]; fluorescein 5-isothiocyanate; folic acid [PMID 24657277]; formaldehyde [PMID 23649840]; fulvestrant [PMID 19016759]; genistein [PMID 16474171, 18214933, 18847459]; geraniol [PMID 27683099]; hydrogen peroxide [PMID 12419474]; isobutanol [PMID 29432896]; lucanthone [PMID 21148553]; malathion [PMID 18214805]; metformin [PMID 29309887]; methotrexate [PMID 24657277]; methyl methanesulfonate [PMID 23649840].
CDC20 is affected by methylmercury chloride [PMID 20061341, 34089799]; nickel atom; paclitaxel [PMID 19781537, 29309887]; palbociclib [PMID 22869556]; parathion [PMID 17390078]; perfluorononanoic acid [PMID 32588087]; phenethyl isothiocyanate [PMID 26678675]; phorbol 13-acetate 12-myristate [PMID 16979875, 19031421]; polychlorobiphenyl [PMID 16474171]; progesterone [PMID 18070364, 19693291]; propanal [PMID 26079696]; quercetin [PMID 21632981, 23727915]; resorcinol [PMID 22623647]; rotenone [PMID 33512557]; silicon dioxide [PMID 25895662]; sirolimus [PMID 19016759]; sodium arsenate [PMID 12727804]; sodium arsenite [PMID 12727804, 19822182, 29301061]; sulforaphane [PMID 31838189]; sunitinib [PMID 31533062]; testosterone [PMID 21592394]; thalidomide [PMID 18720364]; thapsigargin [PMID 19442820]; trichostatin A [PMID 23770000]; triclosan [PMID 30510588].
CDC20 is affected by troglitazone [PMID 19140230]; valproic acid [PMID 17292431, 25979313]; zoledronic acid [PMID 20977926, 24714768].
CDC20 is in a complex with BUB1B [PMID 11535616, 14681455, 27509861]; CDC27; G3BP1; MAD2L1 [PMID 10700282, 11535616, 14681455, 27509861]; RORA.